Reaction: caffeic aldehyde:NADP+ oxidoreductase (CoA-caffeoylating)
KEGG reaction R01941

Equation:
Caffeic aldehyde + CoA + NADP+ <=> Caffeoyl-CoA + NADPH + H+

Compounds:
NADPH (C00005, C21H30N7O17P3)
NADP+ (C00006, C21H29N7O17P3)
CoA (C00010, C21H36N7O16P3S)
H+ (C00080, H)
Caffeoyl-CoA (C00323, C30H42N7O19P3S)
Caffeic aldehyde (C10945, C9H8O3)

Substrate-product pairs:
NADPH / NADP+ (RC00001)
CoA / Caffeoyl-CoA (RC00004)
Caffeoyl-CoA / Caffeic aldehyde (RC00566)

Pathways:
Phenylpropanoid biosynthesis (map00940)
Biosynthesis of secondary metabolites (map01110)

Enzymes:
cinnamoyl-CoA reductase (EC 1.2.1.44)

Orthologs:
cinnamoyl-CoA reductase (CCR, K09753): Arabidopsis CCR1, AT1G51410, CCR2, AT5G19440

Cross-references:
RHEA: 74870
